Curated chemical-gene interactions, Comparative Toxicogenomics Database
Organism: Rattus norvegicus

The compound binds to protein:
- Oprd1, Oprk1, Oprm1 (PMID 7562497)

Interactions in context:
- [the compound binds to OPRD1 protein] which results in decreased uptake of Norepinephrine (PMID 7562497)
- [the compound binds to OPRD1 protein] which results in decreased uptake of Serotonin (PMID 7562497)
- [the compound binds to OPRK1 protein] which results in decreased uptake of Norepinephrine (PMID 7562497)
- [the compound binds to OPRK1 protein] which results in decreased uptake of Serotonin (PMID 7562497)
- [the compound binds to OPRM1 protein] which results in decreased uptake of Norepinephrine (PMID 7562497)
- [the compound binds to OPRM1 protein] which results in decreased uptake of Serotonin (PMID 7562497)

Compound: Dextropropoxyphene (MeSH D011431)
